Pathway figure: Simplified visualization of NAD+ production pathways
Paper: Recent progress in non-clear cell renal cell carcinoma: biology and therapeutic strategies. Ahmet Yildirim, et al. Ther Adv Med Oncol. 2025;17(NA). PMC12174671, F3
Text mining of the figure suggests these Homo sapiens genes: NAPRT, NMNAT3, NMNAT1, NMNAT2, QPRT, NAMPT

Caption: Simplified visualization of NAD+ production pathways. Mutations in the FH gene result in the accumulation of fumarate, leading to global DNA hypermethylation and subsequent silencing of NAPRT. FH-mutant tumor cells rely on the NAD+ salvage pathway for NAD+ production. Inhibiting NAMPT disrupts this pathway and induces tumor cell death. Additionally, PARP inhibitors can be used in combination with NAMPT inhibitors for synergistic tumor cell killing. The five arrows in the de novo synthesis pathway indicate the five additional steps to synthesize quinolinic acid from tryptophan.*PARPs are not the only enzyme that converts NAD+ to NAM; sirtuins also catalyze that transformation.NAMPT, nicotinamide phosphoribosyl transferase
